MIBiG BGC0000339: echinomycin

Organism: Streptomyces lasaliensis (NCBI taxon 324833)
Biosynthetic class: NRPS, Type I
Locus: AB211309.1
Annotation: completeness unknown, quality questionable.

Compounds
- echinomycin: C51H64N12O12S2, 1100.4208 Da; SMILES C[C@@H]1C(=O)N([C@H]2CSC([C@@H](C(=O)N([C@H](C(=O)OC[C@H](C(=O)N1)NC(=O)C3=NC4=CC=CC=C4N=C3)C(C)C)C)N(C(=O)[C@H](NC(=O)[C@@H](COC(=O)[C@@H](N(C2=O)C)C(C)C)NC(=O)C5=NC6=CC=CC=C6N=C5)C)C)SC)C; bioactivity: antibacterial, antifungal, cytotoxic; database ids pubchem:458034, pubchem:3197

Genes, in cluster order
- ecm1 (BAE98151.1; 527 aa, - strand): putative AMP-binding ligase. predicted role: biosynthetic, additional; domain order AMP-binding
- ecm2 (BAE98152.1; 248 aa, + strand): putative thioesterase. predicted role: biosynthetic, additional; domain order Thioesterase
- ecm3 (BAE98153.1; 362 aa, + strand): putative dehydrogenase
- ecm4 (BAE98154.1; 472 aa, + strand): putative FAD-dependent oxidoreductase. predicted role: other
- ecm5 (116 aa, - strand): putative transposase. predicted role: other
- ecm6 (BAE98155.1; 2609 aa, + strand): putative non-ribosomal peptide synthetase. predicted role: biosynthetic; domain order Condensation_Starter - AMP-binding - PCP - Epimerization - TIGR01720 - Cglyc - AMP-binding - PCP
- ecm7 (BAE98156.1; 3135 aa, + strand): putative non-ribosomal peptide synthetase. predicted role: biosynthetic; domain order Condensation_LCL - AMP-binding - nMT - PCP - Condensation_LCL - AMP-binding - nMT - PCP - Thioesterase
- ecm8 (BAE98157.1; 70 aa, + strand): MbtH like protein. predicted role: biosynthetic, additional
- ecm9 (BAE98158.1; 167 aa, + strand): putative DNA-binding response regulator
- ecm10 (BAE98159.1; 252 aa, + strand): putative tetR family transcriptional regulatory protein. predicted role: regulatory
- ecm11 (BAE98160.1; 220 aa, - strand): putative tryptophan 2,3-dioxygenase
- ecm12 (BAE98161.1; 395 aa, + strand): putative cytochrome P450. predicted role: biosynthetic, additional; domains p450
- ecm13 (BAE98162.1; 598 aa, - strand): putative non-ribosomal peptide synthetase. predicted role: biosynthetic; domain order AMP-binding - PCP
- ecm14 (BAE98163.1; 402 aa, - strand): putative esterase
- ecm15 (BAE98164.1; 285 aa, - strand): putative transcriptional regulator. predicted role: regulatory
- ecm16 (BAE98165.1; 792 aa, + strand): UvrA-like protein. predicted role: transport
- ecm17 (BAE98166.1; 313 aa, + strand): putative oxidoreductase. predicted role: biosynthetic, additional; domains Pyr_redox_2
- ecm18 (BAE98167.1; 224 aa, + strand): putative SAM-dependent methyltransferase. predicted role: biosynthetic, additional

Assembly line
Modules named Unk have no recorded position, so they may be out of order or listed twice.
Module Unk01 on ecm1 (NRPS type1): adenylation selecting quinoxaline-2-carboxylic acid [Structure-based inference]
Module Unk02 on ecm6 (NRPS type1): adenylation selecting serine [Structure-based inference; Sequence-based prediction]
Module Unk03 on ecm6 (NRPS type1): adenylation selecting alanine [Structure-based inference; Sequence-based prediction]
Module Unk04 on ecm7 (NRPS type1): adenylation selecting cysteine [Structure-based inference; Sequence-based prediction]
Module Unk05 on ecm7 (NRPS type1): adenylation selecting valine [Structure-based inference; Sequence-based prediction]
Module Unk06 on ecm13 (NRPS type1): adenylation selecting tryptophan [Structure-based inference; Sequence-based prediction]

References: PMID 16799553